PIKFYVE (Homo sapiens): relations recorded in PathBank
The pairs below are inferred automatically from reactions and complexes. Any citations are for those, not for the pair itself.

PIKFYVE catalyses a step that follows the step catalysed by SYNJ1.
PIKFYVE catalyses a step that precedes the step catalysed by PIP4K2A; PIP5K1A.